L-asparagine biosynthesis in Escherichia coli O127:H6 (strain E2348/69 / EPEC)

Class: Amino-acid biosynthesis

Sub-pathway: L-asparagine from L-aspartate (ammonia route)
Step 1 of 1: Aspartate--ammonia ligase, gene asnA (E2348C_4054), UniProt B7UMK9, EC 6.3.1.1
  L-aspartate + NH4(+) + ATP = L-asparagine + AMP + diphosphate + H(+) [RHEA:11372]
  Location: Cytoplasm
  Evidence for the pathway: by sequence model
